Organism: Bradyrhizobium sp. (strain ORS 278)

Member: Glycerol-3-phosphate dehydrogenase [NAD(P)+], gene gpsA (BRADO0303), UniProt A4YK34, EC 1.1.1.94
  dihydroxyacetone phosphate + NADH + H(+) => sn-glycerol 3-phosphate + NAD(+) [RHEA:11092]
  dihydroxyacetone phosphate + NADPH + H(+) => sn-glycerol 3-phosphate + NADP(+) [RHEA:11096]
  Location: Cytoplasm
  Evidence for the pathway: by sequence model

Pathway: glycerophospholipid metabolism (membrane lipid metabolism) in Bradyrhizobium sp. (strain ORS 278).
